enviPath rule cis-2-ene-CoA thioester → Isohexenyl-glutaconyl-CoAComments:CoA ligation to the terminal carboxyl group occurs prior to carboxylation but is bypassed in this rule for simplification.: enviPath–The environmental contaminant biotransformation pathway resource. J Wicker, T Lorsbach, M

Gütlein, E Schmid, D Latino, S Kramer, K Fenner. Nucleic Acids Research, gkv1229
After you register, you have more permissions on
this site, e.g., can create your own
packages, submit data for review, and set access
permissions to your data.
The password must contain 8 to 30 characters
The following characters are allowed:
- Upper and lower case characters
- Digits
- Special characters _, -, +